NR2C1 (nuclear receptor subfamily 2 group C member 1)
Homo sapiens, CollecTRI

Content: signed transcription factor to target gene interactions collected from curated and text-mined resources

Activated targets (4):
- ALDOA (aldolase, fructose-bisphosphate A): ExTRI, GEREDB; PMID 9196064
- RARB (retinoic acid receptor beta): ExTRI, GEREDB; PMID 10766818, 11463856
- POU5F1 (POU class 5 homeobox 1): ExTRI, NTNU curated; PMID 19131575
- MYC (MYC proto-oncogene, bHLH transcription factor): GEREDB; PMID 17389641

Repressed targets (2):
- HRH1 (histamine receptor H1): ExTRI, GEREDB; PMID 10391141
- GATA1 (GATA binding protein 1): ExTRI, NTNU curated; PMID 17974920

Targets with no sign in the literature, counted as activated by default (15):
- AGT (angiotensinogen): NTNU curated; PMID 10221773
- CRABP1 (cellular retinoic acid binding protein 1): ExTRI; PMID 9369481
- EPO (erythropoietin): ExTRI, HTRI; PMID 7891708, 8626614
- ESR1 (estrogen receptor 1): ExTRI; PMID 12093804
- GHRHR (growth hormone releasing hormone receptor): ExTRI; PMID 18155158
- HBE1 (hemoglobin subunit epsilon 1): ExTRI; PMID 17431400
- HBG1 (hemoglobin subunit gamma 1): ExTRI; PMID 17431400
- HLA-DRB1 (major histocompatibility complex, class II, DR beta 1): ExTRI; PMID 10766818
- KLK3 (kallikrein related peptidase 3): ExTRI; PMID 12949936
- NANOG (Nanog homeobox): GEREDB, NTNU curated; PMID 19131575
- NR2C2 (nuclear receptor subfamily 2 group C member 2): ExTRI; PMID 12615366, 17645519
- RGR (retinal G protein coupled receptor): ExTRI; PMID 21408158
- TNFSF14 (TNF superfamily member 14): ExTRI; PMID 10855696, 12615366, 17389641, 18155158
- TRIM28 (tripartite motif containing 28): ExTRI; PMID 24092935
- TXNRD2 (thioredoxin reductase 2): ExTRI; PMID 8955407
